Relations of Homo sapiens MS4A6A in Comparative Toxicogenomics Database, through Pathway Commons

MS4A6A is affected by 2,2',4,4',5,5'-hexachlorobiphenyl [PMID 23146750]; 2,3,7,8-tetrachlorodibenzodioxine [PMID 22298810]; 3,3',4,4',5-pentachlorobiphenyl [PMID 23146750]; Arsenic Trioxide [PMID 20458559]; FREE Fe [PMID 20368581]; Iron [PMID 20368581]; S-(1,2-dichlorovinyl)-L-cysteine [PMID 35811015]; Vitamin D metabolite [PMID 20368581]; all-trans-retinoic acid [PMID 33167477]; asbestos [PMID 17297452]; benzo[a]pyrene [PMID 27901495]; cadmium atom [PMID 35301059]; lipopolysaccharide [PMID 35811015]; medroxyprogesterone acetate [PMID 20843944]; nickel atom [PMID 24768652, 25583101]; nickel sulfate [PMID 16780908]; ozone [PMID 35430440]; paracetamol [PMID 26690555]; protein kinase inhibitor [PMID 28003376]; sodium arsenite [PMID 28589171]; sulforaphane [PMID 26833863]; taurine [PMID 16579726]; triclosan [PMID 30510588]; valproic acid [PMID 25979313].